Caption: Effects of DCVC on energy metabolism pathways. HTR-8/SVneo cells were treated with medium alone (control) or 20 μM DCVC for 6 or 12 h. Targeted metabolomics analysis was used to measure a panel of intracellular metabolites unique to specific energy metabolism pathways. (A) Overview of DCVC-induced changes in integrated energy metabolism pathways. Blue arrows indicate pathway directionality. Metabolite names in red indicate altered concentrations between treatment groups within same time point (P < 0.05). Purple and pink arrows indicate direction of change in concentrations within 6 or 12 h time points, respectively. Green star symbols indicate altered concentrations between time points within same treatment group (P < 0.05). All other symbols are indicated in figure legend. (B) Graphical representations of selected metabolite concentrations grouped by energy metabolic pathway. Background color indicates corresponding pathway on integrated overview in panel A. Pathways represented include: (i) glucose metabolism, (ii) pentose phosphate pathway, (iii) purine pathways, (vi) hexosamine biosynthesis pathway, (v) glycolysis, (vi) TCA cycle pathway, (vii) glycerol metabolism pathway, (viii) β-oxidation pathway, and (ix) amino acid metabolism pathways. Within each graph, boxes represent first quartile, median, and third quartile; whiskers represent minimum and maximum. All data were log2 transformed prior to statistical analysis to achieve normal Gaussian distribution. Data were analyzed by two-way ANOVA (interaction between time and treatment varied depending on metabolite, P < 0.05) with post hoc Tukey multiple comparisons. Asterisks indicate significant differences compared to medium alone (control): *P < 0.05, **P < 0.01, ***P < 0.001. Pound signs indicate significant differences compared to same treatment at all earlier time points: #P < 0.05, ##P < 0.01, ###P < 0.001. N = 5 independent experiments for each time point. (C) Graphical representation of phosphofructokinase 1 activity after 12 h DCVC treatment. PFK1 activity was measured with a commercially available enzyme activity assay kit (Sigma-Aldrich). Bars represent means ± SEM. Data were analyzed with student t test. N = 3 independent experiments, with three replicates per treatment in each experiment.
Paper: Exposure to Trichloroethylene Metabolite S-(1,2-Dichlorovinyl)-L-cysteine Causes Compensatory Changes to Macronutrient Utilization and Energy Metabolism in Placental HTR-8/SVneo Cells. Elana R. Elkin, et al. Chem Res Toxicol. 2020 Jun 15;33(6):1339-1355. PMC7299793, F3
Pathway figure: Exposure to Trichloroethylene Metabolite S-(1,2-Dichlorovinyl)-L-cysteine Causes Compensatory Changes to Macronutrient Utilization and Energy Metabolism in Placental HTR-8/SVneo Cells
